A compound

Properties:
* Formula: C5H11NO2S
* Exact mass: 149.0511
* Mol weight: 149.21

Reactions:
* Orthophosphate + Diphosphate + S-Adenosyl-L-methionine <=> ATP + this compound + H2O (R00177, EC 2.5.1.6)
* this compound + H2O + Oxygen <=> 4-Methylthio-2-oxobutanoic acid + Ammonia + Hydrogen peroxide (R00648, EC 1.4.3.2)
* S-Adenosyl-L-methionine + this compound <=> S-Adenosyl-L-homocysteine + S-Methyl-L-methionine (R00649, EC 2.1.1.12)
* S-Adenosyl-L-methionine + L-Homocysteine <=> S-Adenosyl-L-homocysteine + this compound (R00650, EC 2.1.1.10)
* O-Acetyl-L-homoserine + Methanethiol <=> this compound + Acetate (R00651, EC 2.5.1.49)
* this compound + Glyoxylate <=> 4-Methylthio-2-oxobutanoic acid + Glycine (R00652, EC 2.6.1.73)
* N-Formylmethionine + H2O <=> Formate + this compound (R00653, EC 3.5.1.31)
* this compound + H2O <=> Methanethiol + Ammonia + 2-Oxobutanoate (R00654, EC 4.4.1.11)
* this compound <=> D-Methionine (R00655, EC 5.1.1.2)
* this compound <=> 3-Methylthiopropanamine + CO2 (R00656, EC 4.1.1.57)
* Aminoacyl-L-methionine + H2O <=> this compound (R00657, EC 3.4.13.12)
* 5-Methyltetrahydrofolate + L-Homocysteine <=> Tetrahydrofolate + this compound (R00946, EC 2.1.1.13)
* Dethiobiotin + Sulfur donor + 2 S-Adenosyl-L-methionine + 2 e- + 2 H+ <=> Biotin + 2 this compound + 2 5'-Deoxyadenosine (R01078, EC 2.8.1.6)
* this compound + Thioredoxin disulfide + H2O <=> L-Methionine S-oxide + Thioredoxin (R02025, EC 1.8.4.13, 1.8.4.14)
* Betaine + L-Homocysteine <=> N,N-Dimethylglycine + this compound (R02821, EC 2.1.1.5)
* Aminoimidazole ribotide + S-Adenosyl-L-methionine <=> 4-Amino-2-methyl-5-(phosphooxymethyl)pyrimidine + 5'-Deoxyadenosine + this compound + Formate + CO (R03472, EC 4.1.99.17)
* ATP + this compound + tRNA(Met) <=> AMP + Diphosphate + L-Methionyl-tRNA (R03659, EC 6.1.1.10)
* Dimethylsulfonioacetate + L-Homocysteine <=> S-Methylthioglycolate + this compound + H+ (R04153, EC 2.1.1.3)
* 5-Methyltetrahydropteroyltri-L-glutamate + L-Homocysteine <=> Tetrahydropteroyltri-L-glutamate + this compound (R04405, EC 2.1.1.14)
* S-Adenosyl-L-methionine + Dihydroflavodoxin + Protein glycine <=> 5'-Deoxyadenosine + this compound + Flavodoxin semiquinone + Protein glycin-2-yl radical (R04710, EC 1.97.1.4)
* Magnesium protoporphyrin monomethyl ester + S-Adenosyl-L-methionine + H2O <=> 13(1)-Hydroxy-magnesium-protoporphyrin IX 13-monomethyl ester + 5'-Deoxyadenosine + this compound (R06268, EC 1.21.98.3)
* 13(1)-Hydroxy-magnesium-protoporphyrin IX 13-monomethyl ester + S-Adenosyl-L-methionine <=> 13(1)-Oxo-magnesium-protoporphyrin IX 13-monomethyl ester + 5'-Deoxyadenosine + this compound (R06269, EC 1.21.98.3)
* 13(1)-Oxo-magnesium-protoporphyrin IX 13-monomethyl ester + S-Adenosyl-L-methionine <=> Divinylprotochlorophyllide + 5'-Deoxyadenosine + this compound (R06270, EC 1.21.98.3)
* Coproporphyrinogen III + 2 S-Adenosyl-L-methionine <=> Protoporphyrinogen IX + 2 CO2 + 2 this compound + 2 5'-Deoxyadenosine (R06895, EC 1.3.98.3)
* 4-Methylthio-2-oxobutanoic acid + L-Glutamate <=> this compound + 2-Oxoglutarate (R07396, EC 2.6.1.5, 2.6.1.57)
* this compound + Thioredoxin disulfide + H2O <=> L-Methionine (S)-S-oxide + Thioredoxin (R07606, EC 1.8.4.11, 1.8.4.13)
* this compound + Thioredoxin disulfide + H2O <=> L-Methionine (R)-S-oxide + Thioredoxin (R07608, EC 1.8.4.14)
* [Protein]-N6-(octanoyl)-L-lysine + [Fe-S] cluster scaffold protein carrying a [4Fe-4S]2+ cluster + 2 S-Adenosyl-L-methionine + 2 Reduced [2Fe-2S] ferredoxin + 8 H+ <=> [Protein]-N6-[(R)-dihydrolipoyl]-L-lysine + [Fe-S] cluster scaffold protein + 2 Hydrogen sulfide + 4 Fe2+ + 2 this compound + 2 5'-Deoxyadenosine + 2 Oxidized [2Fe-2S] ferredoxin (R07767, EC 2.8.1.8)
* dTDP-4-amino-4,6-dideoxy-D-glucose + S-Adenosyl-L-methionine + Reduced acceptor <=> dTDP-3-oxo-4,6-dideoxy-D-glucose + Ammonia + this compound + 5'-Deoxyadenosine + Acceptor (R08583, EC 4.3.1.30)
* Dehypoxanthine futalosine + S-Adenosyl-L-methionine <=> Cyclic dehypoxanthine futalosine + 5'-Deoxyadenosine + this compound (R08588, EC 1.21.98.1)
* this compound + 2-Oxo acid <=> 4-Methylthio-2-oxobutanoic acid + L-Amino acid (R08618, EC 2.6.1.88)
* this compound <=> Methanethiol + 2-Aminobut-2-enoate (R08635, EC 4.4.1.11)
* N-Acetyldemethylphosphinothricin + Methylcobalamin + S-Adenosyl-L-methionine + H+ + e- <=> N-Acetylphosphinothricin + Cob(II)alamin + 5'-Deoxyadenosine + this compound (R08873, EC 2.1.1.326)
* N-Acetyldemethylphosphinothricin tripeptide + Methylcobalamin + S-Adenosyl-L-methionine + H+ + e- <=> N-Acetylbialaphos + Cob(II)alamin + 5'-Deoxyadenosine + this compound (R08875, EC 2.1.1.326)
* 2-Deoxy-scyllo-inosamine + S-Adenosyl-L-methionine <=> 3-Amino-2,3-dideoxy-scyllo-inosose + this compound + 5'-Deoxyadenosine (R08893, EC 1.1.99.38)
* Se-Methyl-L-selenocysteine + 4-Methylthio-2-oxobutanoic acid <=> Methylselenopyruvate + this compound (R09373, EC 2.6.1.-)
* GTP + S-Adenosyl-L-methionine + Reduced acceptor <=> (8S)-3',8-Cyclo-7,8-dihydroguanosine 5'-triphosphate + 5'-Deoxyadenosine + this compound + Acceptor (R09394, EC 4.1.99.22)
* S-Adenosyl-L-methionine + Fluoride <=> 5'-Deoxy-5'-fluoroadenosine + this compound (R09637, EC 2.5.1.63)
* S-Adenosyl-L-methionine + Cl- <=> 5-Deoxy-5-chloroadenosine + this compound (R09639, EC 2.5.1.94)
* alpha-D-Ribose 1-methylphosphonate 5-phosphate + S-Adenosyl-L-methionine + Reduced acceptor <=> alpha-D-Ribose 1,2-cyclic phosphate 5-phosphate + Methane + this compound + 5'-Deoxyadenosine + Acceptor (R10204, EC 4.7.1.1)
* S-Adenosyl-L-methionine + tRNA 7-aminomethyl-7-carbaguanine <=> this compound + Adenine + Epoxyqueuosine in tRNA (R10220, EC 2.4.99.17)
* L-Tyrosine + S-Adenosyl-L-methionine + Reduced acceptor <=> Iminoglycine + 4-Cresol + 5'-Deoxyadenosine + this compound + Acceptor (R10246, EC 4.1.99.19)
* S-Methyl-L-methionine + L-Selenocysteine <=> this compound + Se-Methyl-L-selenocysteine (R10430, EC 2.1.1.280)
* S-Adenosyl-L-methionine + 7-(Hydroxymethyl)bacteriochlorophyllide c + H2O <=> 7-(Dihydroxymethyl)bacteriochlorophyllide c + 5'-Deoxyadenosine + this compound (R10437, EC 1.17.98.2)
* N1-Methylguanine in tRNA(Phe) + Pyruvate + S-Adenosyl-L-methionine <=> 4-Demethylwyosine in tRNA(Phe) + this compound + 5'-Deoxyadenosine + CO2 + H2O (R10552, EC 4.1.3.44)
* tRNA containing 6-isopentenyladenosine + Sulfur donor + 2 S-Adenosyl-L-methionine <=> 2-Methylthio-N6-dimethylallyladenine in tRNA + S-Adenosyl-L-homocysteine + this compound + 5'-Deoxyadenosine (R10645, EC 2.8.4.3)
* tRNA containing 6-isopentenyladenosine + Sulfur donor + S-Adenosyl-L-methionine <=> 2-Thio-N6-dimethylallyladenine in tRNA + this compound + 5'-Deoxyadenosine (R10646, EC 2.8.4.3)
* N6-L-Threonylcarbamoyladenine in tRNA + Sulfur donor + 2 S-Adenosyl-L-methionine <=> 2-Methylthio-N6-L-threonylcarbamoyladenine in tRNA + S-Adenosyl-L-homocysteine + this compound + 5'-Deoxyadenosine (R10649, EC 2.8.4.5)
* N6-L-Threonylcarbamoyladenine in tRNA + Sulfur donor + S-Adenosyl-L-methionine <=> 2-Thio-N6-L-threonylcarbamoyladenine in tRNA + this compound + 5'-Deoxyadenosine (R10650, EC 2.8.4.5)
* [Ribosomal protein uS12]-L-aspartate + Sulfur donor + 2 S-Adenosyl-L-methionine + Reduced acceptor <=> [Ribosomal protein uS12]-3-methylthioaspartate + S-Adenosyl-L-homocysteine + this compound + 5'-Deoxyadenosine + Acceptor (R10652, EC 2.8.4.4)
* S-Adenosyl-L-methionine + 3-[(1-Carboxyvinyl)oxy]benzoate + H2O <=> 6-Amino-6-deoxyfutalosine + this compound + HCO3- (R10667, EC 2.5.1.120)
* S-Methyl-L-methionine + L-Homocysteine <=> 2 this compound (R11063, EC 2.1.1.10)
* Diploptene + S-Adenosyl-L-methionine + Reduced acceptor <=> Adenosylhopane + this compound + Acceptor (R11112)
* Paromamine + S-Adenosyl-L-methionine + Reduced acceptor <=> 4'-Oxolividamine + this compound + 5'-Deoxyadenosine + Acceptor + H2O (R11274)
* Neamine + S-Adenosyl-L-methionine + Reduced acceptor <=> 4'-Oxonebramine + this compound + 5'-Deoxyadenosine + Acceptor + H2O (R11275)
* Gentamicin A + Methylcobalamin + S-Adenosyl-L-methionine + H+ + e- <=> Gentamicin X2 + Cob(II)alamin + 5'-Deoxyadenosine + this compound (R11293, EC 2.1.1.-)
* Methylcobalamin + Gentamicin X2 + S-Adenosyl-L-methionine <=> Vitamin B12 + Antibiotic G-418 + 5'-Deoxyadenosine + this compound (R11294, EC 2.1.1.390, 2.1.1.-)
* S-Adenosyl-L-methionine + Bacteriochlorophyllide c + H2O <=> 7-(Hydroxymethyl)bacteriochlorophyllide c + 5'-Deoxyadenosine + this compound (R11484, EC 1.17.98.2)
* 2 S-Adenosyl-L-methionine + Heme + 2 Reduced flavodoxin <=> S-Adenosyl-L-homocysteine + this compound + 5'-Deoxyadenosine + Anaerobilin + Fe2+ + 2 Oxidized flavodoxin (R11700, EC 2.1.1.342)
* 2 S-Adenosyl-L-methionine + Bacteriochlorophyllide c + H2O <=> Bacteriochlorophyllide e + 2 5'-Deoxyadenosine + 2 this compound (R11710, EC 1.17.98.2)
* Aminoimidazole ribotide + S-Adenosyl-L-methionine + Reduced acceptor <=> 5-Hydroxybenzimidazole + 5'-Deoxyadenosine + this compound + Formate + Ammonia + Orthophosphate + Acceptor (R11919, EC 4.1.99.23)
* Fe-coproporphyrin III + 2 S-Adenosyl-L-methionine <=> Heme + 2 CO2 + 2 5'-Deoxyadenosine + 2 this compound (R12002, EC 1.3.98.6)
* this compound + Indolepyruvate <=> 4-Methylthio-2-oxobutanoic acid + L-Tryptophan (R12055, EC 2.6.1.-)
* (R)-S-Adenosyl-L-methionine + H2O <=> Adenosine + this compound (R12098, EC 3.13.2.3)
* 5-Amino-6-(1-D-ribitylamino)uracil + L-Tyrosine + S-Adenosyl-L-methionine <=> 5-Amino-5-(4-hydroxybenzyl)-6-(D-ribitylimino)-5,6-dihydrouracil + Iminoglycine + this compound + 5'-Deoxyadenosine (R12161, EC 2.5.1.147)
* 5-Amino-5-(4-hydroxybenzyl)-6-(D-ribitylimino)-5,6-dihydrouracil + S-Adenosyl-L-methionine <=> 7,8-Didemethyl-8-hydroxy-5-deazariboflavin + Ammonia + this compound + 5'-Deoxyadenosine (R12162, EC 4.3.1.32)
* 2 S-Adenosyl-L-methionine + Menaquinone + Reduced flavodoxin <=> S-Adenosyl-L-homocysteine + this compound + 5'-Deoxyadenosine + 8-Methylmenaquinone + Oxidized flavodoxin (R12238, EC 2.1.1.350)
* 2 S-Adenosyl-L-methionine + 2-Demethylmenaquinone + Reduced flavodoxin <=> S-Adenosyl-L-homocysteine + this compound + 5'-Deoxyadenosine + 2-Demethyl-8-methylmenaquinone + Oxidized flavodoxin (R12239, EC 2.1.1.350)
* [Lipoyl-carrier protein E2]-N6-octanoyl-L-lysine + [Fe-S] cluster scaffold protein carrying a [4Fe-4S]2+ cluster + 2 S-Adenosyl-L-methionine + 2 Reduced [2Fe-2S] ferredoxin + 8 H+ <=> Enzyme N6-(dihydrolipoyl)lysine + [Fe-S] cluster scaffold protein + 2 Hydrogen sulfide + 4 Fe2+ + 2 this compound + 2 5'-Deoxyadenosine + 2 Oxidized [2Fe-2S] ferredoxin (R12423, EC 2.8.1.8)
* [Glycine cleavage system H]-N6-octanoyl-L-lysine + [Fe-S] cluster scaffold protein carrying a [4Fe-4S]2+ cluster + 2 S-Adenosyl-L-methionine + 2 Reduced [2Fe-2S] ferredoxin + 8 H+ <=> Dihydrolipoylprotein + [Fe-S] cluster scaffold protein + 2 Hydrogen sulfide + 4 Fe2+ + 2 this compound + 2 5'-Deoxyadenosine + 2 Oxidized [2Fe-2S] ferredoxin (R12424, EC 2.8.1.8)
* 2 S-Adenosyl-L-methionine + Cytidine 5'-{[hydroxy(2-hydroxyethyl)phosphonoyl]phosphate} + Reduced acceptor <=> S-Adenosyl-L-homocysteine + 5'-Deoxyadenosine + this compound + Cytidine 5'-({hydroxy[(S)-2-hydroxypropyl]phosphonoyl}phosphate) + Acceptor (R12497, EC 2.1.1.308)
* L-Glutamine + 4-Methylthio-2-oxobutanoic acid <=> 2-Oxoglutaramate + this compound (R12507, EC 2.6.1.117)
* [Sulfatase]-L-serine + S-Adenosyl-L-methionine <=> [Sulfatase]-3-oxo-L-alanine + 5'-Deoxyadenosine + this compound (R12569, EC 1.1.98.7)
* C-Terminal [mycofactocin precursor peptide]-glycyl-L-valyl-L-tyrosine + S-Adenosyl-L-methionine <=> C-Terminal [mycofactocin precursor peptide]-glycyl-L-valyl-4-[2-aminoethenyl]phenol + CO2 + 5'-Deoxyadenosine + this compound (R12724, EC 1.3.98.7)
* C-Terminal [mycofactocin precursor peptide]-glycyl-3-amino-5-[(4-hydroxyphenyl)methyl]-4,4-dimethylpyrrolidin-2-one + 5'-Deoxyadenosine + this compound + Acceptor <=> C-Terminal [mycofactocin precursor peptide]-glycyl-L-valyl-4-[2-aminoethenyl]phenol + S-Adenosyl-L-methionine + Reduced acceptor (R12750, EC 4.1.99.26)
* 2 S-Adenosyl-L-methionine + Protein-L-arginine + Reduced acceptor <=> S-Adenosyl-L-homocysteine + this compound + 5'-Deoxyadenosine + Protein-(5S)-C-methyl-L-arginine + Acceptor (R12788, EC 2.1.1.379)
* 2 2,3-Bis-(O-phytanyl)-sn-glycero-phospholipid + 4 S-Adenosyl-L-methionine + 2 Reduced acceptor <=> Glycerol dibiphytanyl glycerol tetraether phospholipid + 4 this compound + 4 5'-Deoxyadenosine + 2 Acceptor (R13130, EC 1.21.98.5)
* 2,3-Bis-(O-phytanyl)-sn-glycero-phospholipid + 2 S-Adenosyl-L-methionine + Reduced acceptor <=> Macrocyclic archaeol phospholipid + 2 this compound + 2 5'-Deoxyadenosine + Acceptor (R13131, EC 1.21.98.5)
* Gentamicin X2 + 2 S-Adenosyl-L-methionine + Reduced acceptor <=> Antibiotic G-418 + 5'-Deoxyadenosine + this compound + S-Adenosyl-L-homocysteine + Acceptor (R13180, EC 2.1.1.390)
* (2R,3R,5R)-2-(S-Pantetheinyl)-carbapenam-3-carboxylate + 2 S-Adenosyl-L-methionine + Reduced acceptor <=> (2R,3R,5S,6R)-6-(Methyl)-2-(S-pantetheinyl)-carbapenam-3-carboxylate + S-Adenosyl-L-homocysteine + 5'-Deoxyadenosine + this compound + Acceptor (R13357, EC 2.1.1.394)
* (2R,3R,5S,6R)-6-(Methyl)-2-(S-pantetheinyl)-carbapenam-3-carboxylate + 2 S-Adenosyl-L-methionine + Reduced acceptor <=> (2R,3R,5S,6R)-6-(Ethyl)-2-(S-pantetheinyl)-carbapenam-3-carboxylate + S-Adenosyl-L-homocysteine + 5'-Deoxyadenosine + this compound + Acceptor (R13358, EC 2.1.1.394)
* S-Adenosyl-L-methionine + Reduced acceptor <=> 5'-Deoxyadenosin-5'-yl radical + this compound + Acceptor (R13373, EC 5.3.99.13)
* dAMP + S-Adenosyl-L-methionine <=> 4'-Phospho-dehydrooxetanocin + 5'-Deoxyadenosine + this compound (R13375, EC 5.3.99.13)
* Methylcobalamin + Cytidine 5'-{[hydroxy(2-hydroxyethyl)phosphonoyl]phosphate} + S-Adenosyl-L-methionine <=> Vitamin B12 + Cytidine 5'-({hydroxy[(S)-2-hydroxypropyl]phosphonoyl}phosphate) + 5'-Deoxyadenosine + this compound (R13410, EC 2.1.1.308)
* 2 S-Adenosyl-L-methionine + N-Acetyldemethylphosphinothricin + Reduced acceptor <=> S-Adenosyl-L-homocysteine + 5'-Deoxyadenosine + this compound + N-Acetylphosphinothricin + Acceptor (R13411, EC 2.1.1.326)
* Methylcobalamin + N-Acetyldemethylphosphinothricin + S-Adenosyl-L-methionine <=> Vitamin B12 + N-Acetylphosphinothricin + 5'-Deoxyadenosine + this compound (R13412, EC 2.1.1.326)
* 2 S-Adenosyl-L-methionine + N-Acetyldemethylphosphinothricin tripeptide + Reduced acceptor <=> S-Adenosyl-L-homocysteine + 5'-Deoxyadenosine + this compound + N-Acetylbialaphos + Acceptor (R13413, EC 2.1.1.326)
* Methylcobalamin + (2R,3R,5S)-2-(S-Pantetheinyl)-carbapenam-3-carboxylate + S-Adenosyl-L-methionine <=> Vitamin B12 + (2R,3R,5S,6R)-6-(Methyl)-2-(S-pantetheinyl)-carbapenam-3-carboxylate + 5'-Deoxyadenosine + this compound (R13414, EC 2.1.1.394)
* Methylcobalamin + (2R,3R,5S,6R)-6-(Methyl)-2-(S-pantetheinyl)-carbapenam-3-carboxylate + S-Adenosyl-L-methionine <=> Vitamin B12 + (2R,3R,5S,6R)-6-(Ethyl)-2-(S-pantetheinyl)-carbapenam-3-carboxylate + 5'-Deoxyadenosine + this compound (R13415, EC 2.1.1.394)
* this compound <=> 4-Methylthio-2-oxobutanoic acid (R13448)
* Pantetheine + (3S,5S)-Carbapenam-3-carboxylic acid + S-Adenosyl-L-methionine <=> (2R,3R,5S)-2-(S-Pantetheinyl)-carbapenam-3-carboxylate + 5'-Deoxyadenosine + this compound (R13537, EC 4.4.1.44)
* Pantetheine + (5R)-Carbapen-2-em-3-carboxylate + S-Adenosyl-L-methionine <=> 6-Desethyl-OA-6129 A + 5'-Deoxyadenosine + this compound (R13538, EC 4.4.1.44)

Pathways:
* Cysteine and methionine metabolism (map00270)
* D-Amino acid metabolism (map00470)
* One carbon pool by folate (map00670)
* Sulfur metabolism (map00920)
* Glucosinolate biosynthesis (map00966)
* Aminoacyl-tRNA biosynthesis (map00970)
* Biosynthesis of various plant secondary metabolites (map00999)
* Biosynthesis of plant secondary metabolites (map01060)
* Biosynthesis of plant hormones (map01070)
* Metabolic pathways (map01100)
* Biosynthesis of secondary metabolites (map01110)
* Microbial metabolism in diverse environments (map01120)
* 2-Oxocarboxylic acid metabolism (map01210)
* Biosynthesis of amino acids (map01230)
* Biosynthesis of cofactors (map01240)
* Sulfur cycle (map01320)
* Antifolate resistance (map01523)
* Efferocytosis (map04148)
* Protein digestion and absorption (map04974)
* Mineral absorption (map04978)
* Cobalamin transport and metabolism (map04980)
* Folate transport and metabolism (map04981)
* Central carbon metabolism in cancer (map05230)

Modules:
* Methionine biosynthesis, aspartate => homoserine => this compound (M00017)
* Methionine salvage pathway (M00034)
* Methionine degradation (M00035)
* Ethylene biosynthesis, methionine => ethylene (M00368)
* Cysteine biosynthesis, methionine => cysteine (M00609)
* Mugineic acid biosynthesis, methionine => 3-epihydroxymugineic acid (M00953)

Networks:
* Methionine metabolism (nt06030)
* Folate metabolism (nt06038)

Classification:
* Compounds with biological roles > Peptides > Amino acids > Common amino acids

The compound described above: L-Methionine
KEGG compound C00073
Also called: Methionine; L-2-Amino-4methylthiobutyric acid

Comment:
* Same as: D00019

Cross-references:
* CAS: 63-68-3
* PubChem: 3373
* ChEBI: 16643
* KNApSAcK: C00001379
* PDB-CCD: MET[PDBj]
* J-GLOBAL: J9.174J
